2'-deoxycytosine 5'-monophosphate(2-)
Type: small molecule
Organism: Homo sapiens
Identifier: CHEBI:57566

Curated causal relations that act on it:
DCK (Deoxycytidine kinase) up-regulates the quantity of 2'-deoxycytosine 5'-monophosphate(2-) (small molecule) by chemical modification.
  Evidence (PMID 20637175): Human deoxycytidine kinase (dCK4; EC 2.7.1.74) catalyzes the phosphorylation of 2′-deoxycytidine (dCyd), 2′-deoxyadenosine and 2′-deoxyguanosine to their corresponding monophosphate forms, using ATP or UTP as phosphoryl donors. This reaction is the first and rate-limiting step of the deoxyribonucleoside salvage pathway, which provides deoxynucleoside triphosphates for DNA replication and repair as an alternative to de novo nucleotide synthesis

TK2 (Thymidine kinase 2, mitochondrial) up-regulates the quantity of 2'-deoxycytosine 5'-monophosphate(2-) (small molecule) by chemical modification.
  Evidence (PMID 25215937; Homo sapiens): Thymidine kinase 2 (TK2, EC 27.1.21) catalyzes the transfer of the γ-phosphate group from ATP to the 5′-hydroxyl group of thymidine (dT), deoxycytidine (dC), or deoxyuridine (dU) to form their corresponding monophosphates.

2'-deoxycytidine (small molecule) up-regulates the quantity of 2'-deoxycytosine 5'-monophosphate(2-) (small molecule) as its precursor.
  Evidence (PMID 20637175): Human deoxycytidine kinase (dCK4; EC 2.7.1.74) catalyzes the phosphorylation of 2′-deoxycytidine (dCyd), 2′-deoxyadenosine and 2′-deoxyguanosine to their corresponding monophosphate forms, using ATP or UTP as phosphoryl donors. This reaction is the first and rate-limiting step of the deoxyribonucleoside salvage pathway, which provides deoxynucleoside triphosphates for DNA replication and repair as an alternative to de novo nucleotide synthesis
  Evidence (PMID 25215937; Homo sapiens): Thymidine kinase 2 (TK2, EC 27.1.21) catalyzes the transfer of the γ-phosphate group from ATP to the 5′-hydroxyl group of thymidine (dT), deoxycytidine (dC), or deoxyuridine (dU) to form their corresponding monophosphates.